Pathway: thiamine diphosphate biosynthesis
Organism: Erwinia tasmaniensis (strain DSM 17950 / CFBP 7177 / CIP 109463 / NCPPB 4357 / Et1/99)

Class: Cofactor biosynthesis

Member: Thiazole synthase, gene thiG (ETA_07730), UniProt B2VD79, EC 2.8.1.10
  [ThiS sulfur-carrier protein]-C-terminal-Gly-aminoethanethioate + 2-iminoacetate + 1-deoxy-D-xylulose 5-phosphate = [ThiS sulfur-carrier protein]-C-terminal Gly-Gly + 2-[(2R,5Z)-2-carboxy-4-methylthiazol-5(2H)-ylidene]ethyl phosphate + 2 H2O + H(+) [RHEA:26297]
  Location: Cytoplasm
  Function: Catalyzes the rearrangement of 1-deoxy-D-xylulose 5-phosphate (DXP) to produce the thiazole phosphate moiety of thiamine. Sulfur is provided by the thiocarboxylate moiety of the carrier protein ThiS. In vitro, sulfur can be provided by H(2)S.
  Evidence for the pathway: by sequence model
Member: tRNA sulfurtransferase, gene thiI (ETA_25240), UniProt B2VHS0, EC 2.8.1.4
  [ThiI sulfur-carrier protein]-S-sulfanyl-L-cysteine + a uridine in tRNA + 2 reduced [2Fe-2S]-[ferredoxin] + ATP + H(+) = [ThiI sulfur-carrier protein]-L-cysteine + a 4-thiouridine in tRNA + 2 oxidized [2Fe-2S]-[ferredoxin] + AMP + diphosphate [RHEA:24176]
  [ThiS sulfur-carrier protein]-C-terminal Gly-Gly-AMP + S-sulfanyl-L-cysteinyl-[cysteine desulfurase] + AH2 = [ThiS sulfur-carrier protein]-C-terminal-Gly-aminoethanethioate + L-cysteinyl-[cysteine desulfurase] + A + AMP + 2 H(+) [RHEA:43340]
  Location: Cytoplasm
  Function: Catalyzes the ATP-dependent transfer of a sulfur to tRNA to produce 4-thiouridine in position 8 of tRNAs, which functions as a near-UV photosensor. Also catalyzes the transfer of sulfur to the sulfur carrier protein ThiS, forming ThiS-thiocarboxylate. This is a step in the synthesis of thiazole, in the thiamine biosynthesis pathway. The sulfur is donated as persulfide by IscS.
  Evidence for the pathway: by sequence model
